Organism: Homo sapiens
Source: Surfaceome, subclasses

Members (8):
1. SLC39A10, SLC39A12, SLC39A2, SLC39A4, SLC39A5, SLC39A6, SLC39A8, SLC39A9

Category: Other;SLC;SLC39